Mixed-acid fermentation and the FocA channel
The formate channel FocA exports the products of mixed-acid fermentation. Wei Lü, et al. Proc Natl Acad Sci U S A. 2012 Aug 14;109(33):13254-13259. PMC3421167, F1

Mixed-acid fermentation and the FocA channel. (A) The metabolic pathway of anaerobic mixed-acid fermentation. Glucose is oxidized along the glycolytic pathway, and the product pyruvate is reduced in a minor degree to lactate via lactate dehydrogenase (LDH). The bulk of pyruvate is cleaved into acetyl-CoA and formate by the key enzyme of the pathway, PFL. Formate is then either exported via the channel FocA for periplasmic reduction by formate dehydrogenases (FDH), or it is disproportionated to H2 and CO2 by the cytoplasmic formate:hydrogen lyase complex (FHL). Approximately half of the generated acetyl-CoA is reduced in two steps by aldehyde dehydrogenase (ALDH) and alcohol dehydrogenase (ADH) to the end product ethanol, whereas the remaining acetyl-CoA is converted to acetate via phosphotransacetylase (PTA) and acetate kinase (ACK). The products formate, lactate, acetate, and ethanol are exported from the cell. (B) Detail of the transport channel of S. typhimurium FocA with the constrictions and the amino acid residues involved in their formation.
